bacillithiol disulfide reductase
KEGG ortholog K26960
Symbol: bdr
EC: 1.8.1.-

Functional classification:
KEGG Orthology (KO) > Not Included in Pathway or Brite > Unclassified: metabolism > Enzymes with EC numbers

Genes in model organisms:
Bacillus subtilis subsp. subtilis 168: ypdA

Cross-references:
COG: COG0492

References:
Sorokin A et al. Sequence analysis of the Bacillus subtilis chromosome region between the serA and kdg loci cloned in a yeast artificial chromosome. Microbiology (Reading) 142 ( Pt 8):2005-16 (1996) PMID:8760912
Gaballa A et al. The Bacillus subtilis monothiol bacilliredoxin BrxC (YtxJ) and the Bdr (YpdA) disulfide reductase reduce S-bacillithiolated proteins. Redox Biol 42:101935 (2021) PMID:33722570
